SynGO synapse annotation of Rpl5
Organism: Mus musculus
Type: Gene Ontology causal activity model
Rationale: 14/5/2018 Pim rule: NAS_CPLX_2 rationale: Polyribosomes are present in dendritic spines (PMID:12165474, electron microscopy). The ribosome is the central holoenzyme in the process of "translation (GO:0006412)". RL5 is a generally accepted constituent of the ribosome that together with other ribosomal subunits contributes to the intrinsic activity of the ribosomal complex.. No functions of RL5 are known independent from the ribosomal complex. Inference to term "translation (GO:0006412)" occurs_in "postsynapse (GO:0098794:)" is trivial. C_ref CC: PMID:12165474 (dendritic spine head) P_inf CC: SynGO ID #606 P_inf CC additional: - Bayes et al.(2012), PMID:23071613, TableS1, prep:psd - Distler et al.(2014), PMID:25211037, Table S1, prep:synapse - Collins et al.(2006), PMID:16635246, consensus, prep:psd Complex membership: RL5 protein is a fixed member of the 60S ribosomal subunit complex. - Shown in crystal structure (PMID:28138070, see Fig.1, name: ul18) - GO annotations to "structural constituent of ribosome (GO:0003735)" (ISO and IEA). Experimental description: Here we present a large-scale proteomic analysis of the postsynaptic proteome (PSP) of mouse brain. p.17
Gene products: Rpl5

Annotated activities:
1. activity of Rpl5 [PMID 16635246]
   part of: translation at postsynapse [PMID 16635246]